A KEGG ortholog group

## Pathways
* HIF-1 signaling pathway (map04066)
* Mitophagy - animal (map04137)
* Autophagy - animal (map04140)
* Efferocytosis (map04148)
* Longevity regulating pathway - worm (map04212)
* Axon regeneration (map04361)
* Th17 cell differentiation (map04659)
* Thyroid hormone signaling pathway (map04919)
* Kaposi sarcoma-associated herpesvirus infection (map05167)
* Pathways in cancer (map05200)
* Proteoglycans in cancer (map05205)
* Chemical carcinogenesis - reactive oxygen species (map05208)
* Renal cell carcinoma (map05211)
* Central carbon metabolism in cancer (map05230)
* Choline metabolism in cancer (map05231)
* PD-L1 expression and PD-1 checkpoint pathway in cancer (map05235)

## Diseases
* Tonsillar cancer (H01509)

## Functional classification
* KEGG Orthology (KO) > Brite Hierarchies > Protein families: genetic information processing > Transcription factors
* Transcription factors > Eukaryotic type > Basic helix-loop-helix (bHLH) > Factors with PAS domain

The ortholog described above: hypoxia-inducible factor 1 alpha
KEGG ortholog K08268
Symbol: HIF1A

## Genes in model organisms
* Homo sapiens (human): HIF1A
* Mus musculus (house mouse): Hif1a
* Drosophila melanogaster (fruit fly): sima
* Caenorhabditis elegans (nematode): hif-1
* Rattus norvegicus (rat): Hif1a
* Danio rerio (zebrafish): hif1ab, hif1al, hif1aa

## References
* Semenza GL. Hypoxia-inducible factor 1: master regulator of O2 homeostasis. Curr Opin Genet Dev 8:588-94 (1998) PMID:9794818
* Wang GL et al. Hypoxia-inducible factor 1 is a basic-helix-loop-helix-PAS heterodimer regulated by cellular O2 tension. Proc Natl Acad Sci U S A 92:5510-4 (1995) PMID:7539918
